Paliperidone Palmitate
Homo sapiens, Comparative Toxicogenomics Database, MeSH D000068882

Paliperidone Palmitate results in increased expression of mRNA:
- CXCL8, IL1A, IL1B, IL24 (PMID 32816093)

Paliperidone Palmitate results in decreased activity of protein:
- ABCB1 (PMID 16810505)
- ABCB4 (PMID 28437613)
- KCNH2 (PMID 21394035)

Paliperidone Palmitate binds to protein:
- HTR2A (PMID 7520908)

Paliperidone Palmitate results in increased expression of protein:
- PRL (PMID 17460786)

Interactions in context:
- ABCB1 gene polymorphism affects the abundance of Paliperidone Palmitate (PMID 17541883)
- ABCB1 protein affects the abundance of Paliperidone Palmitate (PMID 17541883)
- ABCB1 protein results in increased transport of Paliperidone Palmitate (PMID 22691713)
- Paliperidone Palmitate inhibits the reaction [ABCB1 protein results in decreased export of Doxorubicin] (PMID 16936711)
- Paliperidone Palmitate inhibits the reaction [ABCG2 protein results in increased transport of Mitoxantrone] (PMID 18834354)
- CYP2D6 gene polymorphism affects the abundance of Paliperidone Palmitate (PMID 10639689, 17541883)
- CYP2D6 protein affects the abundance of Paliperidone Palmitate (PMID 10639689, 15089809, 17541883)
- Paliperidone Palmitate binds to and results in decreased activity of DRD2 protein (PMID 19713555)
- Paliperidone Palmitate binds to and results in decreased activity of HTR2A protein (PMID 19713555)
- Paliperidone Palmitate binds to and results in decreased activity of HTR7 protein (PMID 18996971, 19509219, 20827463)
- [Paliperidone Palmitate binds to and results in decreased activity of HTR7 protein] inhibits the reaction [Colforsin results in increased abundance of Cyclic AMP] (PMID 19509219)

Effects on cell and tissue processes:
- [Clozapine results in decreased xenobiotic metabolic process] which results in decreased chemical synthesis of Paliperidone Palmitate, in Microsomes, Liver (PMID 33957192)
